Receptor: ADAM15
Organism: Homo sapiens
Protein name: Disintegrin and metalloproteinase domain-containing protein 15

Ligands in cell-cell communication lists:
- CD7 (T-cell antigen CD7): listed by Cellinker (via LIANA), NicheNet v2
- ITGA5 (Integrin alpha-5): listed by Cellinker (via LIANA), HPMR (via LIANA); most lists have ligand and receptor the other way round
- ITGA9 (Integrin alpha-9): listed by Cellinker (via LIANA); most lists have ligand and receptor the other way round